Organism: Azorhizobium caulinodans (strain ATCC 43989 / DSM 5975 / JCM 20966 / LMG 6465 / NBRC 14845 / NCIMB 13405 / ORS 571)

Sub-pathway: phosphatidylethanolamine from CDP-diacylglycerol
Step 2 of 2: Phosphatidylserine decarboxylase proenzyme, gene psd (AZC_1509), UniProt A8HXJ6, EC 4.1.1.65
  a 1,2-diacyl-sn-glycero-3-phospho-L-serine + H(+) = a 1,2-diacyl-sn-glycero-3-phosphoethanolamine + CO2 [RHEA:20828]
  Cofactors: pyruvate
  Location: Cell membrane; Peripheral membrane protein
  Function: Catalyzes the formation of phosphatidylethanolamine (PtdEtn) from phosphatidylserine (PtdSer).
  Evidence for the pathway: by sequence model

Pathway: phosphatidylethanolamine biosynthesis (phospholipid metabolism) in Azorhizobium caulinodans (strain ATCC 43989 / DSM 5975 / JCM 20966 / LMG 6465 / NBRC 14845 / NCIMB 13405 / ORS 571).
